NHEJ and antiviral innate immunity
Viral interactions with non-homologous end-joining: a game of hide-and-seek. Dayana B. Hristova, et al. J Gen Virol. 2020 Nov;101(11):1133-1144. PMC7879558, F1

NHEJ and antiviral innate immunity. Damaged self-DNA and foreign viral DNA are both sensed by the DDR machinery (HR and NHEJ). The DDR machinery is responsible for repairing damaged DNA and ensuring survival of the cell. It also leads to the activation of a number of stress response pathways, which determine the fate of the cell, such as apoptosis/senescence, cellular antiviral state, etc. This graphic emphasizes the role of an NHEJ component, the DNA-PK complex, in antiviral immunity. DNA-PK recognizes intracellular viral DNA and activates the IFN innate immune response through activation of the STING adaptor protein or possibly via the direct phosphorylation of the IRF3 transcription factor. The indicated viral proteins suppress the innate immune response by blocking the signalling pathway at various stages. DDR, DNA damage response; HR, homologous recombination; NHEJ, non-homologous end-joining; DNA-PK, DNA-dependent protein kinase; STING, stimulator of IFN genes; IRF3, IFN regulatory factor 3; DNA-PKcs, DNA-dependent protein kinase catalytic subunit; HSV ICP0, herpes simplex virus infected cell polypeptide 0; VACV, vaccinia virus; AdV, adenovirus.

Text mining of the figure suggests these Homo sapiens genes: AIR, IRF3, IRF7, TBK1
